MNXR163804: 4alpha-formyl-4beta,14alpha-dimethyl-9beta,19-cyclo-5alpha-ergost-24(24(1))-en-3beta-ol,ferrocytochrome-b5:oxygen oxidoreductase

Reaction: 4alpha-carboxy-4beta,14alpha-dimethyl-9beta,19-cyclo-5alpha-ergost-24(24(1))-en-3beta-ol + 2 Ferricytochrome b5 + H2O = 4alpha-formyl,4beta,14alpha-dimethyl-9beta,19-cyclo-5alpha-ergost-24(24(1))-en-3beta-ol + 2 Ferrocytochrome b5 + O2
Not balanced or not checked.
Compounds:
- 4alpha-carboxy-4beta,14alpha-dimethyl-9beta,19-cyclo-5alpha-ergost-24(24(1))-en-3beta-ol (MNXM10245; chebi:142916), C31H49O3, charge -1, SMILES C=C(CC[C@@H](C)[C@H]1CC[C@@]2(C)[C@@H]3CC[C@H]4[C@](C)(C(=O)[O-])[C@@H](O)CC[C@@]45C[C@@]35CC[C@]12C)C(C)C
- Ferricytochrome b5 (MNXM726598; keggC:C00996)
- H2O (WATER; mnx:WATER), H2O, charge 0, SMILES [H]O[H]
- 4alpha-formyl,4beta,14alpha-dimethyl-9beta,19-cyclo-5alpha-ergost-24(24(1))-en-3beta-ol (MNXM726077; chebi:142918), C31H50O2, charge 0, SMILES C=C(CC[C@@H](C)[C@H]1CC[C@@]2(C)[C@@H]3CC[C@H]4[C@](C)(C=O)[C@@H](O)CC[C@@]45C[C@@]35CC[C@]12C)C(C)C
- Ferrocytochrome b5 (MNXM726616; keggC:C00999)
- O2 (MNXM735438; chebi:15379), O2, charge 0, SMILES O=O
EC numbers: 1.14.18.10 (plant 4,4-dimethylsterol C-4alpha-methyl-monooxygenase)

The same reaction in each source database:
- KEGG R12370 (4alpha-formyl-4beta,14alpha-dimethyl-9beta,19-cyclo-5alpha-ergost-24(24(1))-en-3beta-ol,ferrocytochrome-b5:oxygen oxidoreductase): 4alpha-Formyl-4beta,14alpha-dimethyl-9beta,19-cyclo-5alpha-ergost-24(24(1))-en-3beta-ol + 2 Ferrocytochrome b5 + Oxygen + 2 H+ <=> 3beta-Hydroxy-4beta,14alpha-dimethyl-9beta,19-cyclo-5alpha-ergost-24(24(1))-en-4alpha-carboxylate + 2 Ferricytochrome b5 + H2O
